EC 3.5.1.38, glutamin-(asparagin-)ase (SABIO-RK enzyme)
Other names: L-glutamine(L-asparagine) amidohydrolase
Class: Hydrolases > Acting on carbon-nitrogen bonds, other than peptide bonds > In linear amides

Reactions measured:
- H2O + L-Glutamine <-> L-Glutamate + NH3
- H2O + L-Asparagine <-> L-Aspartate + NH3
- L-Aspartate <-> NH3 + Fumarate
- H2O + D-Glutamine <-> NH3 + D-Glutamate